Equation: Co-precorrin-5A + H2O = Co-precorrin-5B + acetaldehyde + H(+)
Left side:
- Co-precorrin-5A [cobalt-precorrin-5A(7−)]: CHEBI:60062; formula C45H45CoN4O16, charge -7; SMILES CC1OC(=O)C[C@@]2(C)[C@H](CCC(=O)[O-])C3=CC4=[N+]5C(=C(CCC(=O)[O-])[C@]4(C)CC(=O)[O-])C[C@@]4(C)C(CC(=O)[O-])=C(CCC(=O)[O-])C6=CC7=[N+]8C(=C(CC(=O)[O-])[C@@]7(C)CCC(=O)[O-])C12N3[Co-2]58N64
- H2O [water]: CHEBI:15377; formula H2O, charge 0; SMILES O
Right side:
- Co-precorrin-5B [cobalt-precorrin-5B(8−)]: CHEBI:60063; formula C43H42CoN4O16, charge -8; SMILES C[C@]1(CC(=O)[O-])C(CCC(=O)[O-])=C2C[C@@]3(C)C(CC(=O)[O-])=C(CCC(=O)[O-])C4=CC5=[N+]6C(=C7N8C(=CC1=[N+]2[Co-2]86N43)[C@@H](CCC(=O)[O-])[C@]7(C)CC(=O)[O-])[C@H](CC(=O)[O-])[C@@]5(C)CCC(=O)[O-]
- acetaldehyde: CHEBI:15343; formula C2H4O, charge 0; SMILES CC=O
- H(+) [hydron]: CHEBI:15378; formula H, charge 1; SMILES [H+]
Reaction SMILES (left to right): CC1OC(=O)C[C@@]2(C)[C@H](CCC(=O)[O-])/C3=C/C4=[N+]5C(=C(CCC(=O)[O-])[C@]4(C)CC(=O)[O-])C[C@@]4(C)C(CC(=O)[O-])=C(CCC(=O)[O-])/C6=C/C7=[N+]8C(=C(CC(=O)[O-])[C@@]7(C)CCC(=O)[O-])C12N3[Co-2]58N64.[H]O[H]>>C[C@]1(CC(=O)[O-])C(CCC(=O)[O-])=C2C[C@@]3(C)C(CC(=O)[O-])=C(CCC(=O)[O-])/C4=C/C5=[N+]6/C(=C7\N8/C(=C\C1=[N+]2[Co-2]86N43)[C@@H](CCC(=O)[O-])[C@]7(C)CC(=O)[O-])[C@H](CC(=O)[O-])[C@@]5(C)CCC(=O)[O-].[H]C(C)=O.[H+]
Status: approved, chemically balanced.

Enzymes curated in Swiss-Prot (3 proteins, 3 organisms):
- Priestia megaterium (Bacillus megaterium): cbiG (O87697; experimental; PMID:16866557)
- Methanocaldococcus jannaschii (strain ATCC 43067 / DSM 2661 / JAL-1 / JCM 10045 / NBRC 100440) (Methanococcus jannaschii): cbiG (Q58544)
- Salmonella typhimurium (strain LT2 / SGSC1412 / ATCC 700720): cbiG (Q05631)

Literature: PMID:16866557

Enzyme classification: EC 3.7.1.12, cobalt-precorrin 5A hydrolase
Gene Ontology function: GO:0043779 cobalt-precorrin-5A acetaldehyde-lyase activity
Cross-references: MetaCyc RXN-8763; KEGG R07772
Rhea entry RHEA:26281.
